Pathway figure: Metabolic engineering of xylitol production in E
Paper: Metabolic Engineering Strategies for Co-Utilization of Carbon Sources in Microbes. Yifei Wu, et al. Bioengineering (Basel). 2016 Mar;3(1):10. PMC5597168, F2
Automatic matches of the figure's words to Homo sapiens gene names (unchecked): WDTC1

Caption: Metabolic engineering of xylitol production in E. coli. Xylose is transferred into E.coli cells by xylose transporters. Xylose can be converted into xylulose by native xylose isomerase, which is subsequently phosphorylated to xylulose-5-phosphate by xylulose kinase. Xylulose-5-phosphate is an intermediate of the pentose phosphate pathway. Introduction of heterologous xylose reductase or reversible xylitol dehydrogenase can achieve the xylitol production. Xylose reductase reduces xylose to xylitol using NADH or NADPH, and xylitol dehydrogenase reduces xylulose to xylitol using NADH. Blue lines represent the native pathway in E.coli and red lines represent the heterologous pathway for xylitol production.
